MNXR190494: Acetyl CoA C acetyltransferase mitochondrial

Reaction: acetoacetyl-CoA + CoA = 2 acetyl-CoA
Mass and charge balanced.
EC numbers: 2.3.1.16 (acetyl-CoA C-acyltransferase); 2.3.1.38 ([acyl-carrier-protein] S-acetyltransferase); 2.3.1.9 (acetyl-CoA C-acetyltransferase)

The same reaction in each source database:
- BiGG ACACT1m (Acetyl CoA C acetyltransferase mitochondrial): Acetoacetyl-CoA + Coenzyme A = 2 Acetyl-CoA
- BiGG ACACT1r (Acetyl-CoA C-acetyltransferase): Acetoacetyl-CoA + Coenzyme A = 2 Acetyl-CoA
- BiGG ACACT1x (Acetyl-CoA:acetyl-CoA C-acetyltransferase): Coenzyme A + Acetoacetyl-CoA = 2 Acetyl-CoA
- BiGG KAT1 (3-ketoacyl-CoA thiolase): 2 Acetyl-CoA = Acetoacetyl-CoA + Coenzyme A
- KEGG R00238 (acetyl-CoA:acetyl-CoA C-acetyltransferase): 2 Acetyl-CoA <=> CoA + Acetoacetyl-CoA
- MetaCyc ACETYL-COA-ACETYLTRANSFER-RXN: 2 acetyl-CoA <=> acetoacetyl-CoA + coenzyme A
- Rhea 21036: 2 acetyl-CoA = acetoacetyl-CoA + CoA
- SABIO-RK 531: 2 Acetyl-CoA = Coenzyme A + Acetoacetyl-CoA
- ModelSEED rxn00178 (Acetyl-CoA:acetyl-CoA C-acetyltransferase; 2-methylacetoacetyl-CoA thiolase [misleading]; 3-oxothiolase; Acetoacetyl_CoA_C_acety_transferase; R00238; acetoacetyl-CoA thiolase; acetyl coenzyme A acetyltransferase; acetyl coenzyme A thiolase; acetyl-CoA C-acetyltransferase; acetyl-CoA C-acyltransferase, putative / 3-ketoacyl-CoA thiolase, putative; acetyl-CoA acetyltransferase; acetyl-CoA:N-acetyltransferase; acetyl-CoA:acetyl-CoA C-acetyltransferase; acetyl-CoAC-acetyltransferase; beta-acetoacetyl coenzyme A thiolase; thiolase II): 2 Acetyl-CoA = CoA + Acetoacetyl-CoA
- ModelSEED rxn19031 (beta-acetoacetyl coenzyme A thiolase; 2-methylacetoacetyl-CoA thiolase [misleading]; 3-oxothiolase; ACETYL-COA-ACETYLTRANSFER-RXN.m; Acetoacetyl_CoA_C_acety_transferase; Acetyl-CoA:acetyl-CoA C-acetyltransferase; acetoacetyl-CoA thiolase; acetyl coenzyme A acetyltransferase; acetyl coenzyme A thiolase; acetyl-CoA C-acetyltransferase; acetyl-CoA C-acyltransferase, putative / 3-ketoacyl-CoA thiolase, putative; acetyl-CoA acetyltransferase; acetyl-CoA:N-acetyltransferase; acetyl-CoA:acetyl-CoA C-acetyltransferase; acetyl-CoAC-acetyltransferase; thiolase II): 2 Acetyl-CoA = CoA + Acetoacetyl-CoA
- ModelSEED rxn31209 (acetyl-CoA C-acyltransferase, putative / 3-ketoacyl-CoA thiolase, putative; 2-methylacetoacetyl-CoA thiolase [misleading]; 3-oxothiolase; Acetoacetyl_CoA_C_acety_transferase; Acetyl-CoA:acetyl-CoA C-acetyltransferase; R_R00238_p; acetoacetyl-CoA thiolase; acetyl coenzyme A acetyltransferase; acetyl coenzyme A thiolase; acetyl-CoA C-acetyltransferase; acetyl-CoA acetyltransferase; acetyl-CoA:N-acetyltransferase; acetyl-CoA:acetyl-CoA C-acetyltransferase; acetyl-CoAC-acetyltransferase; beta-acetoacetyl coenzyme A thiolase; thiolase II): 2 Acetyl-CoA = CoA + Acetoacetyl-CoA
- ModelSEED rxn31210 (acetyl-CoA C-acyltransferase, putative / 3-ketoacyl-CoA thiolase, putative; 2-methylacetoacetyl-CoA thiolase [misleading]; 3-oxothiolase; Acetoacetyl_CoA_C_acety_transferase; Acetyl-CoA:acetyl-CoA C-acetyltransferase; R_R00238_x; acetoacetyl-CoA thiolase; acetyl coenzyme A acetyltransferase; acetyl coenzyme A thiolase; acetyl-CoA C-acetyltransferase; acetyl-CoA acetyltransferase; acetyl-CoA:N-acetyltransferase; acetyl-CoA:acetyl-CoA C-acetyltransferase; acetyl-CoAC-acetyltransferase; beta-acetoacetyl coenzyme A thiolase; thiolase II): 2 Acetyl-CoA = CoA + Acetoacetyl-CoA
- VMH ACACT1r: 2 Acetyl-CoA => Coenzyme A + Acetoacetyl-CoA
- VMH ACACT1rm: 2 Acetyl-CoA => Coenzyme A + Acetoacetyl-CoA
- VMH ACACT1x: 2 Acetyl-CoA => Coenzyme A + Acetoacetyl-CoA
